Organism: Homo sapiens
General function: Involved in calcium ion binding

Associated metabolites
Calcium

Gene Ontology
Function: cation binding; calcium ion binding; ion binding; metal ion binding; binding

References
PMID 14702039, PMID 15489334, PMID 18669648, PMID 15057823

Protein: EF-hand domain-containing family member A1 (gene EFHA1, UniProt Q8IYU8, HMDBP07664, locus 13q12.11)